# receptor
Organism: Homo sapiens
Source: Ramilowski2015, mainclass

Members (589):
- ABCA1, ACKR1, ACKR2, ACKR3, ACKR4, ACVR1, ACVR1B, ACVR1C, ACVR2A, ACVR2B, ACVRL1, ADCY1, ADCYAP1R1, ADGRB2, ADGRE5, ADGRG1, ADGRL1, ADGRL2, ADIPOR1, ADIPOR2, ADORA1, ADORA2B, ADRA2A, ADRA2B, ADRB2, ADRB3, AGR2, AGTR1, AGTR2, ALK, AMFR, AMHR2, APCDD1, APLNR, APLP2, AQP1, ART1, ASGR1, ASGR2, ATP1A3, ATP6AP2, ATRN, AVPR1A, AVPR1B, AVPR2, AXL, BAMBI, BCAM, BDKRB1, BDKRB2
- BEX3, BMPR1A, BMPR1B, BMPR2, BOC, BRS3, C3AR1, C5AR1, C5AR2, CACNA1C, CALCR, CALCRL, CANX, CATSPER1, CAV1, CCKAR, CCKBR, CCR1, CCR10, CCR2, CCR3, CCR4, CCR5, CCR6, CCR7, CCR8, CCR9, CCRL2, CD151, CD177, CD180, CD19, CD1A, CD1B, CD27, CD28, CD36, CD4, CD40, CD44, CD46, CD47, CD5, CD53, CD63, CD72, CD74, CD79A, CD81, CD82
- CD9, CD93, CDH10, CDH5, CDH7, CDON, CELSR1, CFTR, CHRM1, CHRM3, CLDN2, CLDN4, CLEC4M, CMKLR1, CMKLR2, CNR1, CNTFR, CNTN1, CNTNAP1, CNTNAP2, COL13A1, CR1, CRHR1, CRHR2, CRLF1, CSF1R, CSF2RA, CSF2RB, CSF3R, CSPG4, CX3CR1, CXCR1, CXCR2, CXCR3, CXCR4, CXCR5, CXCR6, DCBLD2, DCC, DCHS1, DDR1, DDR2, DPP4, DRD2, DYSF, EDA2R, EDAR, EDNRA, EDNRB, EGFR
- ENG, EPHA1, EPHA2, EPHA3, EPHA4, EPHA5, EPHA6, EPHA7, EPHA8, EPHB1, EPHB2, EPHB3, EPHB4, EPHB6, EPOR, ERBB2, ERBB3, ERBB4, ERG28, F11R, F2R, F2RL1, F2RL2, F2RL3, F3, FAP, FAS, FCER1A, FCGR1A, FGFR1, FGFR2, FGFR3, FGFR4, FGFRL1, FLT1, FLT3, FLT4, FPR1, FPR2, FPR3, FSHR, FXYD6, FZD1, FZD10, FZD2, FZD3, FZD4, FZD5, FZD6, FZD7
- FZD8, FZD9, GALR1, GALR2, GALR3, GCGR, GFRA1, GFRA2, GFRA3, GFRA4, GHR, GHRHR, GHSR, GIPR, GLP1R, GLP2R, GNRHR, GP1BA, GP9, GPC1, GPC4, GPC5, GPIHBP1, GPR135, GPR151, GPR182, GPR37, GPR37L1, GPR39, GPR75, GRIN2C, GRIN2D, GRM1, GRM5, GRPR, GUCY2C, GUCY2D, HCRTR1, HCRTR2, HFE, HHIP, HJV, HLA-F, HMMR, HRH4, HTR2A, HTR2C, HTR6, IFNAR1, IFNAR2
- IFNGR1, IFNGR2, IFNLR1, IGF1R, IGF2R, IGFLR1, IL10RA, IL10RB, IL11RA, IL12RB1, IL12RB2, IL13RA1, IL13RA2, IL15RA, IL17RA, IL17RB, IL17RC, IL18R1, IL18RAP, IL1R1, IL1R2, IL1RAP, IL1RAPL1, IL1RL2, IL20RA, IL20RB, IL21R, IL22RA1, IL22RA2, IL23R, IL27RA, IL2RA, IL2RB, IL2RG, IL31RA, IL3RA, IL4R, IL5RA, IL6R, IL6ST, IL7R, IL9R, INSR, ITGA1, ITGA10, ITGA11, ITGA2, ITGA2B, ITGA3, ITGA4
- ITGA5, ITGA6, ITGA7, ITGA8, ITGA9, ITGAD, ITGAE, ITGAL, ITGAM, ITGAV, ITGAX, ITGB1, ITGB2, ITGB3, ITGB4, ITGB5, ITGB6, ITGB7, ITGB8, JMJD6, KCNA3, KCND1, KCND2, KCNJ10, KCNJ15, KCNJ4, KDR, KEL, KIR2DL1, KIR2DL3, KIR2DL4, KIR2DS4, KIR3DL1, KIR3DL2, KISS1R, KIT, KLB, KLRC1, KLRC2, KLRD1, KLRK1, KREMEN1, KREMEN2, LAMP1, LDLR, LEPR, LGR4, LGR5, LGR6, LHCGR
- LIFR, LILRA3, LILRB1, LILRB2, LINGO1, LMBR1L, LPAR1, LPAR2, LPAR3, LPAR4, LRP1, LRP11, LRP2, LRP4, LRP5, LRP6, LRP8, LRRC4, LRRC4C, LSR, LTBR, MAG, MARCO, MAS1, MC1R, MC2R, MC3R, MC4R, MC5R, MCAM, MCHR1, MCHR2, MERTK, MET, MFRP, MLNR, MMP24, MPL, MRGPRX1, MRGPRX2, MST1R, MTNR1A, MTNR1B, MUSK, NCSTN, NECTIN1, NECTIN2, NECTIN3, NECTIN4, NEO1
- NGFR, NMBR, NMUR1, NMUR2, NOTCH1, NOTCH2, NOTCH3, NOTCH4, NPBWR1, NPBWR2, NPFFR1, NPFFR2, NPR1, NPR2, NPR3, NPSR1, NPY1R, NPY2R, NPY4R, NPY5R, NRCAM, NRP1, NRP2, NRSN1, NRXN1, NRXN2, NRXN3, NT5E, NTRK1, NTRK2, NTRK3, NTSR1, NTSR2, OGFR, OLR1, OPRD1, OPRK1, OPRL1, OPRM1, OR1G1, ORAI2, OSMR, OXTR, P2RY12, P2RY14, PDGFRA, PDGFRB, PECAM1, PHEX, PLA2R1
- PLAUR, PLD2, PLGRKT, PLSCR4, PLXNA1, PLXNA2, PLXNA3, PLXNA4, PLXNB1, PLXNB2, PLXNB3, PLXNC1, PLXND1, PRLHR, PRLR, PROCR, PROKR1, PROKR2, PTCH1, PTCH2, PTGDR, PTGDR2, PTGIR, PTH1R, PTH2R, PTPRB, PTPRF, PTPRG, PTPRM, PTPRS, PTPRU, PTPRZ1, PVR, QRFPR, RAMP1, RAMP2, RET, RHAG, RHBDL2, ROBO1, ROBO2, ROBO3, ROBO4, ROR1, ROR2, RPSA, RTN4R, RTN4RL1, RXFP1, RXFP2
- RXFP3, RXFP4, RYK, S1PR1, SCARB1, SCARF1, SCN5A, SCN8A, SCTR, SDC1, SDC2, SDC3, SDC4, SELE, SELL, SELP, SLC16A2, SLC37A1, SLC40A1, SMO, SORCS3, SORL1, SORT1, SSTR1, SSTR2, SSTR3, SSTR4, SSTR5, ST14, STRA6, TACR1, TACR2, TACR3, TBXA2R, TEK, TFR2, TFRC, TGFBR1, TGFBR2, TGFBR3, THBD, TIE1, TLR2, TLR4, TLR5, TLR6, TLR9, TMEM222, TMEM67, TMPRSS6
- TNFRSF10A, TNFRSF10B, TNFRSF10C, TNFRSF10D, TNFRSF11A, TNFRSF11B, TNFRSF12A, TNFRSF13B, TNFRSF13C, TNFRSF14, TNFRSF17, TNFRSF18, TNFRSF19, TNFRSF1A, TNFRSF1B, TNFRSF21, TNFRSF25, TNFRSF4, TNFRSF6B, TNFRSF8, TNFRSF9, TRAF2, TREM2, TRHR, TSHR, TSPAN1, TYRO3, TYROBP, UNC5A, UNC5B, UNC5C, UNC5D, UTS2R, VIPR1, VIPR2, VLDLR, VTCN1, XCR1, ZNRF3